Organism: Homo sapiens

Regulation collected from pathway and interaction resources:
PRKCB (Protein kinase C beta type) acts on [this gene product] [PhosphoSite, SIGNOR, iPTMnet; PMID 22188018, 28696251]
PRKCA (Protein kinase C alpha type) acts on [this gene product] [SIGNOR; PMID 22188018]
PRKCE (Protein kinase C epsilon type) acts on [this gene product] [PhosphoSite, SIGNOR, iPTMnet; PMID 22188018]
RABGGTB (Geranylgeranyl transferase type-2 subunit beta) acts on [this gene product] [HPRD, HPRD-phos; PMID 9719562]
FOXP3 (Forkhead box protein P3) regulates transcription of [this gene product] [HTRIdb; PMID 20554955]
Transcription factors without a cited paper, each regulates transcription of [this gene product]: MYC [ReMap, RegNetwork, TRED, DoRothEA confidence B]
Phosphorylation at Ser177 by PRKCB [PhosphoSite, SIGNOR; PMID 22188018]; PRKCE [PhosphoSite, SIGNOR; PMID 22188018]; PRKCA [SIGNOR; PMID 22188018]
Prenylation at Cys212 by RABGGTB [HPRD; PMID 9719562]
Prenylation at Cys213 by RABGGTB [HPRD; PMID 9719562]
Binding partners, no direction known: CFTR [HINT, InnateDB; PMID 17462998, 21455491]; EVI5 [DIP, HINT, IntAct; PMID 17229837, 26496610, 35271311]; GDI2 [HINT, HPRD, SPIKE; PMID 10512627, 35271311, 16189514]; MYO5A [HINT, HPRD; PMID 27623148, 19009530]; MYO5B [HINT, HPRD, HuRI, InnateDB, Lit-BM-17, SPIKE; PMID 11408590, 11495908, 17462998, 17507647, 24248336, 26553929, 16713569]; OPTN [BioGRID, HINT, Lit-BM-17; PMID 16905101, 17626244, 24056041]; PI4KB [DIP, HINT, IntAct; PMID 24876499, 26756197, 26885694]; PSEN1 [HPRD, SPIKE; PMID 10369872, 16189514]; PSEN2 [HPRD, SPIKE; PMID 10369872]; PTGIR [HINT, Lit-BM-17; PMID 18832025, 21653824, 20395296]; [this gene product] [HINT, HPRD; PMID 14699104, 17007872, 24248336, 26258637, 27623148]; RAB11FIP1 [HINT, HPRD, IntAct, Lit-BM-17, SPIKE, Wang; PMID 11495908, 11786538, 15181150, 17353931, 26496610, 33961781, 35271311, 17145710]; RAB11FIP2 [BioGRID, DIP, HINT, HPRD, HuRI, IntAct, KEGG, Lit-BM-17, Wang; PMID 17156409, 16905101, 11481332, 11495908, 11994279, 15304524, 16473632, 16734419, 17082457, 24056041, 26496610, 29997244, 33961781, 35271311, 32296183, 32814053]; RAB11FIP3 [DIP, HINT, HPRD, IntAct, Lit-BM-17, SPIKE, Wang; PMID 17030804, 24876499, 26258637, 11495908, 16148947, 17007872, 18511905, 18685082, 19327867, 11481332]; RAB11FIP4 [HINT, HPRD, Lit-BM-17, SPIKE, Wang; PMID 12470645, 16148947, 17030804, 16713569]; RAB11FIP5 [HINT, HPRD, IntAct, Lit-BM-17, Wang; PMID 11163216, 11481332, 11495908, 12554740, 16148947, 24591568, 26496610, 33961781, 35271311]; RAB3IL1 [HPRD, SPIKE; PMID 16189514]; RAB3IP [DIP, HINT, IntAct; PMID 20308558, 26258637, 21273506]; STX4 [HPRD, SPIKE; PMID 12435603, 16189514]; WDR44 [HINT, HPRD, SPIKE; PMID 26496610, 33961781, 35271311, 10077598, 10464283, 16189514]

Intercellular roles and location: intracellular, plasma membrane
NetPath pathways: Fibroblast growth factor-1 (FGF1)
SignaLink pathways: Notch

Target: RAB11A
Identifier: P62491
Protein name: Ras-related protein Rab-11A